# CCT-Prefoldin complex, testis specific

Organism: Mammalia
Source: CORUM
Purification: electron microscopy; cosedimentation in solution; ion exchange chromatography
Reference: PMID 12456645

The biogenesis of the cytoskeletal proteins actin and tubulin involves interaction of nascent chains of each of the two proteins with the oligomeric protein prefoldin (PFD) and their subsequent transfer to the cytosolic chaperonin CCT (chaperonin containing TCP-1). Three-dimensional reconstruction of the CCT:PFD complex based on cryoelectron microscopy reveals that PFD binds to each of the two CCT rings. The gene product of Cct6b has only been detected in testis, whereas the other Cctz gene, Cctz-1, is expressed in all tissues investigated.

Subunits (14):
- VBP1: Prefoldin subunit 3
- CCT2: T-complex protein 1 subunit beta
- CCT6B: T-complex protein 1 subunit zeta-2
- CCT5: Chaperonin containing TCP1, subunit 5
- CCT4: T-complex protein 1 subunit delta
- TCP1: T-complex protein 1 subunit alpha
- PFDN1: Prefoldin subunit 1
- PFDN2: Prefoldin subunit 2
- CCT3: T-complex protein 1 subunit gamma
- CCT8: T-complex protein 1 subunit theta
- PFDN4: Prefoldin subunit 4
- PFDN5: Prefoldin subunit 5
- CCT7: T-complex protein 1 subunit eta
- PFDN6: Prefoldin subunit 6

Synonyms: CCT:PFD complex, testis specific
Functions: protein stabilization; protein folding; protein binding
